# DNA polymerase III subunit chi (holC, PA3832)

Organism: Pseudomonas aeruginosa PAO1
Location: Cytoplasmic
General function: Involved in DNA binding
Specific function: DNA polymerase III is a complex, multichain enzyme responsible for most of the replicative synthesis in bacteria. This DNA polymerase also exhibits 3' to 5' exonuclease activity

## Reactions
Deoxynucleoside triphosphate + DNA <=> Pyrophosphate
Deoxynucleoside triphosphate + DNA(n) => Pyrophosphate + DNA(n+1)

## Metabolites
dATP; dCTP; dGTP; Pyrophosphate; Thymidine 5'-triphosphate

## Gene Ontology
Function: binding; catalytic activity; DNA binding; DNA polymerase activity; DNA-directed DNA polymerase activity; nucleic acid binding; nucleotidyltransferase activity; transferase activity; transferase activity, transferring phosphorus-containing groups
Process: cellular macromolecule metabolic process; DNA metabolic process; DNA replication; macromolecule metabolic process; metabolic process